Target: IL31RA
Organism: Homo sapiens
Identifier: Q8NI17
Protein name: Interleukin-31 receptor subunit alpha

Regulation collected from pathway and interaction resources:
1. IL31 (Interleukin-31) activates IL31RA [CellTalkDB, EMBRACE, Fantom5, Guide2Pharma, HPMR, Ramilowski2015, SIGNOR, SignaLink3, UniProt, Wang, connectomeDB2020, iTALK, scConnect; PMID 15184896, 15194700, 23331499]
2. FOXP3 (Forkhead box protein P3) regulates transcription of IL31RA [HTRIdb; PMID 20554955]

Intercellular roles and location: cell surface, extracellular, intracellular, plasma membrane, plasma membrane transmembrane, receptor, transmembrane, transmembrane predicted
SignaLink pathways: JAK/STAT